Regulation of proliferation, cell competition, and cellular growth by the Drosophila JAK-STAT pathway
Regulation of proliferation, cell competition, and cellular growth by the Drosophila JAK-STAT pathway. Tamara Zoranovic, et al. JAKSTAT. 2013 Jul 1;2(3):e25408. PMC3772117, F2

Figure 2. The role of the Drosophila JAK-STAT pathway in eye development. During the second larval instar, Iro-C genes are induced by Wg signaling in the dorsal domain of the eye disc. Iro-C proteins repress Fng expression such that only ventral cells express Fng. This creates a border of Fng-expressing and non-Fng-expressing cells at the midline of the disc, leading to Notch signaling there. Notch induces expression of upd at the posterior midline of the eye disc. JNK signaling can also induce upd during invasive tumor formation. upd is presumed to be repressed by PRC1 in cells outside of the posterior midline. Upd leads to activation of STAT92E (STATP), which represses the Notch ligand Ser to the ventral domain and Wg to the anterior margin. Csk negatively regulates STATP, either through Src or through Dome/Hop. Delta (Dl), another Notch ligand in Drosophila, is expressed only in the dorsal domain.

Possible Homo sapiens genes, matched automatically to the figure's text: WG, PRC1, CSK
